Caption: Synthesis pathway of PUFAs in M . alpina . (accoa: acetyl-CoA, acp: acyl-carrier protein, acacp: Acetyl-[acyl-carrier protein], malcoa: malonyl-CoA, malacp: malonyl-[acp], aacacp: acetoacetyl [acp], c4hacp: (3R)-3-Hydroxybutanoyl-[acp], c4dacp: but-2-enoyl-[acp], c40acp: butanoyl-[acp], c6oacp: 3-oxohexanoyl-[acp], c6hacp: 3-hydroxyhexanoyl-[acp], c6dacp: hex-2-enoyl-[acp], c60acp: hexanoyl-[acp], c8oacp: 3-oxooctanoyl-[acp], c8hacp: 3-hydroxyoctanoyl-[acp], c8dacp: oct-2-enoyl-[acp], c80acp: octanoyl-[acp], c10oacp: 3-oxodecanoyl-[acp], c10hacp: 3-hydroxydecanoyl-[acp], c10dacp: dec-2-enoyl-[acp], c100acp: decanoyl-[acp], c12oacp: 3-oxododecanoyl-[acp], c12hacp: 3-hydroxy-dodecanoyl-[acp], c12dacp: dodec-2-enoyl-[acp], c120acp: dodecanoyl-[acp], c14oacp: 3-oxomyristoyl-[acp], c14dacp: tetradec-2-enoyl-[acp], c14hacp: 3-hydroxymyristoyl-[acp], c140acp: myristoyl-[acp], c16oacp: 3-oxohexadecanoyl-[acp], c16hacp: (3R)-3-Hydroxypalmitoyl-[acp], c16dacp: hexadec-2-enoyl-[acp], c160acp: hexadecanoyl-[acp], c160: palmitic acid, c160coa: hexadecanoyl-CoA, c180coa: octadecanoyl-CoA, c181coa: octadecenoyl-CoA, c182coa: linoleoyl-CoA, c183(6)coa: gamma-Linolenoyl-CoA, c203(6)coa: 8,11,14-Eicosatrienoyl-CoA, c204(6)coa: Arachidonyl-CoA, c204(6): ARA, c183(3)coa: alpha-Linolenoyl-CoA, c184(3)coa: Stearidonoyl-CoA, c204(3)coa: (11Z,14Z,17Z)-Icosatrienoyl-CoA, c205(3)coa: eicosapentaenoyl-CoA, c225(3)coa: (7Z,10Z,13Z,16Z,19Z)-Docosapentaenoyl-CoA, c245(3)coa: (9Z,12Z,15Z,18Z,21Z)-Tetracosaheptaenoyl-CoA, c246(3)coa: (6Z,9Z,12Z,15Z,18Z,21Z)-Tetracosahexaenoyl-CoA, c226(3)coa: (4Z,7Z,10Z,13Z,16Z,19Z)-Docosahexaenoyl-CoA).
Paper: Reconstruction and analysis of a genome-scale metabolic model of the oleaginous fungus Mortierella alpina. Chao Ye, et al. BMC Syst Biol. 2015;9:1. PMC4301621, F3
Pathway figure: Synthesis pathway of PUFAs in M
